MNXR117191: 23S rRNA (uridine2552-2'-O)-methyltransferase

Reaction: S-adenosyl-L-homocysteine + a 2'-O-methyluridine2552 in 23S rRNA + H(+) = S-adenosyl-L-methionine + uridine2552 in 23S rRNA
Mass and charge balanced.
EC numbers: 2.1.1.166 (23S rRNA (uridine(2552)-2'-O)-methyltransferase)

The same reaction in each source database:
- MetaCyc RXN-11845: S-adenosyl-L-methionine + uridine2552 in 23S rRNA => a 2'-O-methyluridine2552 in 23S rRNA + S-adenosyl-L-homocysteine + H+
- ModelSEED rxn22185 (23S rRNA (uridine2552-2'-O)-methyltransferase; FTSJ; RXN-11845.c; RrmJ; S-adenosyl-L-methionine:23S rRNA (uridine2552-2'-O-)-methyltransferase; Um(2552) 23S ribosomal RNA methyltransferase; Um2552 methyltransferase; heat shock protein RrmJ): S-Adenosyl-L-methionine + 23S-rRNA-uridine-2552 = S-Adenosyl-homocysteine + H+ + 23S-rRNA-2-O-methyluridine2552
